Organism: Mus musculus

Receptors in cell-cell communication lists:
Plxnb3 (Plexin-B3): listed by Baccin 2020, Cain 2020, CellChatDB v2, CellTalkDB, ConnectomeDB2025, LIANA mouse consensus, NicheNet v1, Skelly 2018; SEMA5 signalling; cell-cell contact; membrane ligand; curators' verdict: correct; PMID 27533782, 15218527
Met (Hepatocyte growth factor receptor): listed by Baccin 2020, Cain 2020, CellTalkDB, LIANA mouse consensus, NicheNet v1, Skelly 2018; membrane ligand; curators' verdict: incorrect; PMID 15218527
Plxna1 (Plexin-A1): listed by CellChatDB v2, CellTalkDB, ConnectomeDB2025, LIANA mouse consensus; SEMA5 signalling; cell-cell contact; PMID 27533782, 21835343, 25313870, 26633812
Plxna3 (Plexin-A3): listed by CellChatDB v2, LIANA mouse consensus; SEMA5 signalling; cell-cell contact; PMID 27533782
Met+Plxnb3: listed by Baccin 2020; membrane ligand; curators' verdict: correct; PMID 15218527
Plxna2 (Plexin-A2): listed by ConnectomeDB2025; inferred from the human pair; PMID 25313870

Ligand: Sema5a
Protein name: Semaphorin-5A